MNXR203026: reaction in the MetaNetX namespace

Reaction: L-alanyl-L-lysine [side 1] = L-alanyl-L-lysine [side 2]
Mass and charge balanced. Transport between compartments.

The same reaction in each source database:
- Rhea 79415: L-alanyl-L-lysine(out) = L-alanyl-L-lysine(in)
